Organism: Homo sapiens
Source: DisGeNet, disease

Members (2):
1. COL4A5, COL4A6

Category: Leiomyomatosis, esophageal and vulval, with nephropathy